L-histidyl-L-proline diketopiperazine(in) = L-histidyl-L-proline diketopiperazine(out)
Rhea reaction RHEA:74787

Participants:
- L-histidyl-L-proline diketopiperazine [cyclo(L-His-L-Pro)] (inside): CHEBI:90039; formula C11H14N4O2, charge 0; SMILES O=C1N[C@@H](Cc2cnc[nH]2)C(=O)N2CCC[C@@H]12
- L-histidyl-L-proline diketopiperazine [cyclo(L-His-L-Pro)] (outside): CHEBI:90039; formula C11H14N4O2, charge 0; SMILES O=C1N[C@@H](Cc2cnc[nH]2)C(=O)N2CCC[C@@H]12
Reaction SMILES (left to right): [H][C@@]12CCCN1C(=O)[C@H](CC1=CN=CN1)NC2=O>>[H][C@@]12CCCN1C(=O)[C@H](CC1=CN=CN1)NC2=O
Status: approved, transport across a membrane, chemically balanced.

Enzymes curated in Swiss-Prot (15 proteins, 7 organisms):
- Homo sapiens (Human): SLC22A2, Solute carrier family 22 member 2 (O15244; experimental; PMID:17460754); SLC22A1, Solute carrier family 22 member 1 (O15245; experimental; PMID:17460754); SLC22A3, Solute carrier family 22 member 3 (O75751; experimental; PMID:17460754)
- Bos taurus (Bovine): SLC22A1, Solute carrier family 22 member 1 (A7MBE0; by similarity)
- Mus musculus (Mouse): Slc22a1, Solute carrier family 22 member 1 (O08966; by similarity); Slc22a2, Solute carrier family 22 member 2 (O70577; by similarity); Slc22a3, Solute carrier family 22 member 3 (Q9WTW5; by similarity)
- Oryctolagus cuniculus (Rabbit): SLC22A1, Solute carrier family 22 member 1 (O77504; by similarity); SLC22A2, Solute carrier family 22 member 2 (Q8MJI6; by similarity)
- Pongo abelii (Sumatran orangutan) (Pongo pygmaeus abelii): SLC22A2, Solute carrier family 22 member 2 (Q5R5H7; by similarity)
- Rattus norvegicus (Rat): Slc22a3, Solute carrier family 22 member 3 (O88446; by similarity); Slc22a1, Solute carrier family 22 member 1 (Q63089; by similarity); Slc22a2, Solute carrier family 22 member 2 (Q9R0W2; by similarity)
- Sus scrofa (Pig): SLC22A2, Solute carrier family 22 member 2 (O02713; by similarity); SLC22A1, Solute carrier family 22 member 1 (Q863T6; by similarity)

Literature: PMID:17460754
